MNXR189062: S-Adenosyl-L-methionine:methylethanolamine phosphate N-methyltransferase Glycerophospholipid metabolism

Reaction: S-adenosyl-L-homocysteine (MNXM1102167) + H(+) (MNXM1) + N,N-dimethylethanolamine phosphate (MNXM2261) = S-adenosyl-L-methionine (MNXM1363767) + N-methylethanolamine phosphate (MNXM1491)
Mass and charge balanced.
EC numbers: 2.1.1.103 (phosphoethanolamine N-methyltransferase)

The same reaction in each source database:
- BiGG r0788 (S-Adenosyl-L-methionine:methylethanolamine phosphate N-methyltransferase Glycerophospholipid metabolism): S-Adenosyl-L-homocysteine + 2 H+ + Phosphodimethylethanolamine = S-Adenosyl-L-methionine + N-methylethanolaminium phosphate(1-)
- KEGG R06868 (S-adenosyl-L-methionine:methylethanolamine phosphate N-methyltransferase): S-Adenosyl-L-methionine + N-Methylethanolamine phosphate <=> S-Adenosyl-L-homocysteine + Phosphodimethylethanolamine
- MetaCyc RXN-5642: S-adenosyl-L-methionine + N-methylethanolamine phosphate => H+ + N-dimethylethanolamine phosphate + S-adenosyl-L-homocysteine
- Rhea 25321: N-methylethanolamine phosphate + S-adenosyl-L-methionine = N,N-dimethylethanolamine phosphate + S-adenosyl-L-homocysteine + H(+)
- ModelSEED rxn04681 (S-Adenosyl-L-methionine:methylethanolamine phosphate N-methyltransferase; N-methyltransferase; R06868; S-Adenosyl-L-methionine:methylethanolamine phosphate): S-Adenosyl-L-methionine + N-Methylethanolamine phosphate = S-Adenosyl-homocysteine + H+ + Phosphodimethylethanolamine
- ModelSEED rxn32490 (S-Adenosyl-L-methionine:methylethanolamine phosphate N-methyltransferase; N-methyltransferase; S-Adenosyl-L-methionine:methylethanolamine phosphate; rxn1179_r): S-Adenosyl-L-methionine + N-Methylethanolamine phosphate = S-Adenosyl-homocysteine + H+ + Phosphodimethylethanolamine
- VMH r0788: S-Adenosyl-L-methionine + N-methylethanolaminium phosphate(1-) => 2 h + S-Adenosyl-L-homocysteine + Phosphodimethylethanolamine
